MNXR203196: reaction in the MetaNetX namespace

Reaction: 2,4,6-trinitrotoluene (MNXM1094296) + NADH (MNXM10) = 2,4,6-trinitrotoluene radical (MNXM1372698) + e(-) (MNXM861) + NAD(+) (MNXM8)
Not balanced or not checked.
Compounds:
- 2,4,6-trinitrotoluene (MNXM1094296; chebi:46053), C7H5N3O6, charge 0, SMILES CC1=C([N+](=O)[O-])C=C([N+](=O)[O-])C=C1[N+](=O)[O-]
- NADH (MNXM10; chebi:57945), C21H27N7O14P2, charge -2, SMILES NC(=O)C1=CN([C@@H]2O[C@H](COP(=O)([O-])OP(=O)([O-])OC[C@H]3O[C@@H](N4C=NC5=C4N=CN=C5N)[C@H](O)[C@@H]3O)[C@@H](O)[C@H]2O)C=CC1
- 2,4,6-trinitrotoluene radical (MNXM1372698; chebi:231530), C7H6N3O6, charge 0, SMILES CC1=C([N+](=O)[O-])C=C(N([O])O)C=C1[N+](=O)[O-]
- e(-) (MNXM861; chebi:10545)
- NAD(+) (MNXM8; chebi:57540), C21H26N7O14P2, charge -1, SMILES NC(=O)C1=CC=C[N+]([C@@H]2O[C@H](COP(=O)([O-])OP(=O)([O-])OC[C@H]3O[C@@H](N4C=NC5=C4N=CN=C5N)[C@H](O)[C@@H]3O)[C@@H](O)[C@H]2O)=C1

The same reaction in each source database:
- Rhea 80511: 2,4,6-trinitrotoluene + NADH = 2,4,6-trinitrotoluene radical + e(-) + NAD(+)
